Pathway figure: Long Noncoding RNAs Regulate the Inflammatory Responses of Macrophages
Paper: Long Noncoding RNAs Regulate the Inflammatory Responses of Macrophages. Qing Zhao, et al. Cells. 2022 Jan;11(1):5. PMC8750547, F1
Automatic matches of the figure's words to Homo sapiens gene names (unchecked): TLR4, MYD88, TRAF6, SNHG16, MIR155HG, CIC, HOTAIR
Automatic matches of the figure's words to Mus musculus gene names (unchecked): Tlr4, Mirt2, Poo, Myd88, Traf6, Snhg16, Carlr, Mir155hg, Cic, Hotair

Caption: LncRNAs regulate the NF-κB signaling pathway. LncRNA-CHRF, Mirt2, Lethe, MALAT1, and PACER suppress the NF-κB signaling pathway. LincRNA-Tnfaip3, SNHG16, CARLR, MIR155HG, HOTAIR, and lncRNA-CCL2 active the NF-κB signaling pathway.
